Organism: Escherichia coli K-12 MG1655
EC: 2.3.1.-
Location: Periplasm
General function: Involved in transporter activity
Specific function: Probably part of the binding-protein-dependent transport system ydcSTUV

## Metabolites
Adenosine triphosphate; ADP; Hydrogen ion; Phosphate; Putrescine; Spermidine; Water

## Gene Ontology
Component: cell part; outer membrane-bounded periplasmic space; periplasmic space
Function: transporter activity
Process: establishment of localization; transport

## References
PMID 9278503, PMID 16738553

Protein: Putative ABC transporter periplasmic-binding protein ydcS (ydcS, b1440, UniProt P76108)